Candidate Homo sapiens genes, from OCR of the figure and alias matching: ATR, ATM, RBBP8, NFYA, CCNB1, E2F1, ESR1, STAT1, ATF1, TERT, PART1, XPC, DDB2, PCNA, IGF1, VEGFA, IFNG, BRCA1, BRCA2, MSH2, CCND1

Caption: Brca1 pathway is involved in microglia from hSOD1G93A mice. Gene ontology pathway map analyses of dysregulated genes either in hSOD1G93A microglia at symptomatic age (P90) or in hSOD1G93A motoneurones at the end stage of the disease (P120) demonstrate the involvement of Brca1 pathway. Thermometers indicate gene dysregulation (red: up-regulated; blue: down-regulated, thermometer levels correspond to the level of dysregulation). Thermometers with number 1 represent gene dysregulation in hSOD1G93A microglia and number 2 in hSOD1G93A motoneurones. Interactions between objects: green (positive or activation); red (negative or inhibition); grey (unspecified). B Binding (physical interaction between molecules), TR Transcription regulation (physical binding of a transcription factor to target gene’s promoter), +p Phosphorylation (protein activity is altered via addition of a phosphate group). Binding protein Transcription factor Kinase Generic enzyme
Paper: Brca1 is expressed in human microglia and is dysregulated in human and animal model of ALS. Harun Najib Noristani, et al. Mol Neurodegener. 2015;10:34. PMC4521418, F3
Pathway figure: Brca1 pathway is involved in microglia from hSOD1G93A mice
